Candidate Homo sapiens genes, from OCR of the figure and alias matching: MSX1, KCNH6, ERG, SC5D, KCNH7, EVC

Caption: “Steroid biosynthesis” was an upregulated KEGG pathway for the transcriptomics profiling of HMEC-1 treated with MPE (0.05 mg/mL) for 48 h. Gene hits are highlighted in red (upregulated). DEG was identified using adjusted p-value < 0.05 and log2FC ≥ = |0.4| criteria, n = 3.
Paper: Pressurized Hot Water Extraction of Mangosteen Pericarp and Its Associated Molecular Signatures in Endothelial Cells. Sakeena Si Yu Tan, et al. Antioxidants (Basel). 2023 Nov;12(11). PMC10669822, F5
Pathway figure: “Steroid biosynthesis” was an upregulated KEGG pathway for the transcriptomics profiling of HMEC-1 treated with MPE (0
